Organism: Escherichia coli K-12 MG1655
General function: iron ion homeostasis
Specific function: Not known. Involved in Fe(2+) ion uptake.

Gene Ontology:
Function: cellular response to DNA damage stimulus; ferrous iron import; iron ion homeostasis; transition metal ion binding

Protein: Ferrous iron transport protein A (feoA, b3408, UniProt P0AEL3)